Organism: Homo sapiens

Complexes listed under this subunit:
[this subunit] x4 [PDB; PDB:2wl8]
PEX14, [this subunit] [PDB; PDB:2w85]
[this subunit], PEX3 [PDB; PDB:3mk4, PDB:3ajb]

Subunit: PEX19